Curated chemical-gene interactions, Comparative Toxicogenomics Database
Organism: Homo sapiens

The compound results in decreased activity of protein:
- UGT1A10, UGT1A8 (PMID 33440186)
- SLC5A2 (PMID 21128592)

Interactions in context:
- [the compound co-treated with carfilzomib] results in increased phosphorylation of AKT1 protein (PMID 39645617)
- the compound affects the reaction [carfilzomib results in increased expression of ATF4 protein] (PMID 39645617)
- the compound inhibits the reaction [carfilzomib results in increased expression of ATF4 protein] (PMID 39645617)
- the compound promotes the reaction [carfilzomib results in increased cleavage of CASP3 protein] (PMID 39645617)
- [the compound co-treated with carfilzomib] results in increased expression of DDIT3 mRNA (PMID 39645617)
- the compound promotes the reaction [carfilzomib results in increased expression of DDIT3 protein] (PMID 39645617)
- the compound promotes the reaction [carfilzomib results in increased expression of HSPA5 protein] (PMID 39645617)
- the compound affects the reaction [carfilzomib affects the lipidation of MAP1LC3B protein] (PMID 39645617)
- the compound inhibits the reaction [carfilzomib results in increased lipidation of MAP1LC3B protein] (PMID 39645617)
- the compound promotes the reaction [carfilzomib results in increased phosphorylation of MAPK8 protein] (PMID 39645617)
- the compound promotes the reaction [carfilzomib results in increased cleavage of PARP1 protein] (PMID 39645617)
- the compound inhibits the reaction [carfilzomib results in increased expression of XBP1 protein alternative form] (PMID 39645617)

Effects on cell and tissue processes:
- the compound promotes the reaction [carfilzomib results in decreased cellular metabolic process], in Plasma Cells, Cell Line, Tumor (PMID 39645617)

Compound: Canagliflozin (MeSH D000068896)
